WFDC9
Organism: Homo sapiens
Identifier: Q8NEX5
Protein name: Protein WFDC9

Regulation collected from pathway and interaction resources:
- AR (Androgen receptor) regulates transcription of WFDC9 [HTRIdb; PMID 20610535]

Intercellular roles and location: ecm, extracellular, secreted, secreted peptidase inhibitor, transmembrane, transmembrane predicted